Pathway figure: Schematic of a hypothetical pathway of extracellular adenosine 5′-triphosphate (eATP)-activated conductances in root epidermal plasma membrane
Paper: Early Extracellular ATP Signaling in Arabidopsis Root Epidermis: A Multi-Conductance Process. Limin Wang, et al. Front Plant Sci. 2019;10:1064. PMC6737080, F2

Caption: Schematic of a hypothetical pathway of extracellular adenosine 5′-triphosphate (eATP)-activated conductances in root epidermal plasma membrane. Hypothetical model integrating the eATP-induced plasma membrane (PM) conductances from this study and previous findings referenced in the main text. The signal cascade is presented from left to right, starting with eATP perception by the receptor. Polarity of the PM potential at the cytosolic face is represented by “−” or “+”. Phosphorylation is indicated by “P”. An early event would be Ca2+ influx through hyperpolarization-activated Ca2+ channels (HACCs). Extracellular H2O2 could enter the cytosol through aquaporins (AQPs). H2O2 could directly act on ion channels or be converted to hydroxyl radicals (OH•) through Fenton reactions (indicated by question marks). Anion channels would sequentially permit Cl− efflux; then influx and nonselective cation-permeable channels (NSCCs) would facilitate K+ efflux. The overall sequence would promote repolarization of the PM potential. Arrows indicate possible activation pathways but do not necessarily imply direct interactions. The dashed arrows are predicted pathways, which are highly recommended to be investigated in future.
